PARG (poly (ADP-ribose) glycohydrolase)
Signalling relations curated in SPIKE. Organism: Homo sapiens.

Downstream: PARG inhibits (-) the regulation of PARP1 by PARP1 by mrna stability, acting on PARP1 [Gao 2007, PMID 17276427]